Reaction: afrormosin + UDP-alpha-D-glucose = UDP + H(+) + afrormosin-7-O-glucoside
Mass and charge balanced.

The same reaction in each source database:
- MetaCyc: UDP-alpha-D-glucose + afrormosin => H+ + afrormosin-7-O-glucoside + UDP
- ModelSEED: H+ + Afrormosin + UDP-GLUCOSE = UDP + afrormosin-7-O-glucoside
- ModelSEED: UDP-glucose + H+ + Afrormosin = UDP + afrormosin-7-O-glucoside

Names: RXN-9437.c; RXN-9437.c.metaexp.CPD-12575
EC numbers: 2.4.1; 2.4.1.-
Source identifiers: MetaCyc RXN-9437, ModelSEED rxn25566, ModelSEED rxn37420
MetaNetX MNXR144117
